Organism: Homo sapiens

Complexes listed under this subunit:
- N-acetylglucosamine-1-phosphotransferase complex: GNPTAB x4, [this subunit] x2 [ComplexPortal; PMID 14755292, 27736005, 26385638]

Subunit: GNPTG